KDM3A (lysine (K)-specific demethylase 3A)
Signalling relations curated in SPIKE. Organism: Homo sapiens.

- Downstream: KDM3A activates (+) H3 by demethylation, acting on H3C7 [Allis 2007, PMID 18022353]
- Downstream: KDM3A activates (+) the regulation of H3K9-unmet by H3K9-met by demethylation, acting on H3K9-met [Chen 2010, PMID 20042601]
- Downstream: KDM3A activates (+) AR by transcription regulation [Shi 2007, PMID 17909537]
- Interacts with: AR (IP) [PMID 17363312]